Biotin biosynthesis in Legionella pneumophila subsp. pneumophila (strain Philadelphia 1 / ATCC 33152 / DSM 7513)

Class: Cofactor biosynthesis

Member: Malonyl-[acyl-carrier protein] O-methyltransferase, gene bioC (lpg2331), UniProt Q5ZT34, EC 2.1.1.197
  malonyl-[ACP] + S-adenosyl-L-methionine = malonyl-[ACP] methyl ester + S-adenosyl-L-homocysteine [RHEA:17105]
  Evidence for the pathway: by sequence model
Member: Pimeloyl-[acyl-carrier protein] methyl ester esterase, gene bioH (lpg1474), UniProt Q5ZVG6, EC 3.1.1.85
  6-carboxyhexanoyl-[ACP] methyl ester + H2O = 6-carboxyhexanoyl-[ACP] + methanol + H(+) [RHEA:42700]
  Location: Cytoplasm
  Function: The physiological role of BioH is to remove the methyl group introduced by BioC when the pimeloyl moiety is complete. It allows to synthesize pimeloyl-ACP via the fatty acid synthetic pathway through the hydrolysis of the ester bonds of pimeloyl-ACP esters.
  Evidence for the pathway: by sequence model

Sub-pathway: biotin from 7,8-diaminononanoate
Step 1 of 2: ATP-dependent dethiobiotin synthetase BioD, gene bioD (lpg1475), UniProt Q5ZVG5, EC 6.3.3.3
  (7R,8S)-7,8-diammoniononanoate + CO2 + ATP = (4R,5S)-dethiobiotin + ADP + phosphate + 3 H(+) [RHEA:15805]
  Cofactors: Mg(2+)
  Location: Cytoplasm
  Evidence for the pathway: by sequence model
Step 2 of 2: Biotin synthase, gene bioB (lpg1472), UniProt Q5ZVG8, EC 2.8.1.6
  (4R,5S)-dethiobiotin + (sulfur carrier)-SH + 2 reduced [2Fe-2S]-[ferredoxin] + 2 S-adenosyl-L-methionine = (sulfur carrier)-H + biotin + 2 5'-deoxyadenosine + 2 L-methionine + 2 oxidized [2Fe-2S]-[ferredoxin] [RHEA:22060]
  Cofactors: [4Fe-4S] cluster, [2Fe-2S] cluster
  Function: Catalyzes the conversion of dethiobiotin (DTB) to biotin by the insertion of a sulfur atom into dethiobiotin via a radical-based mechanism.
  Evidence for the pathway: by sequence model
